1-demethyltoxoflavin (cpd35602) in ModelSEED biochemistry

formula C6H4N5O2, charge -1, mass 179.138; SMILES Cn1c(=O)[n-]c2nncnc2c1=O; InChIKey SYFQBKTWADBKNG-UHFFFAOYSA-M

Synonyms: 6-methyl-5H,6H,7H,8H-pyrimido[5,4-e][1,2,4]triazine-5,7-dione; 6-methyl-8H-pyrimido[5,4-e][1,2,4]triazine-5,7-dione; 6-methyl-pyrimido-[5,4-e]-as-triazine-5,7(6H,8H)-dione; 6-methylpyrimido[5,4-e][1,2,4]triazine-5,7(6H,8H)-dione; reumicine; reumitsin; reumycin; rheumycin

MetaCyc CPD-21062; ChEBI 121196

Formed in:
- S-Adenosyl-L-methionine + 1,6-didemethyltoxoflavin <=> S-Adenosyl-homocysteine + H+ + 1-demethyltoxoflavin (rxn40951, EC 2.1.1.349)
Consumed in:
- S-Adenosyl-L-methionine + 1-demethyltoxoflavin <=> S-Adenosyl-homocysteine + Toxoflavine (rxn41553)